# Vonicog alfa (USAN)
KEGG drug D08681
Also called: Vonicog alfa (genetical recombination) (JAN); Von willebrand factor; Wilfactin (TN); Vonvendi (TN)

[Properties]
  Formula: C9712H15373N2737O3032S210
  Exact mass: 225574.4238
  Mol weight: 225723.66

[Efficacy]
  Anticoagulant, Hemostatic, Replenisher (von Willebrand factor)

[Interactions]
  Drug interaction

[Class]
  Blood modifier agent
  DG02016  Hemostatics
  DG02014  Blood coagulation accelerant
  DG02013  Blood coagulation factor

[Classification]
  Anatomical Therapeutic Chemical (ATC) classification > B BLOOD AND BLOOD FORMING ORGANS > B02 ANTIHEMORRHAGICS > B02B VITAMIN K AND OTHER HEMOSTATICS > B02BD Blood coagulation factors > B02BD10 von Willebrand factor
  Therapeutic category of drugs in Japan > 6  Agents against pathologic organisms and parasites > 63  Biological preparations > 634  Human blood preparations > 6349  Others
  Drug groups > Blood modifier agent > DG02016  Hemostatics > DG02014  Blood coagulation accelerant > DG02013  Blood coagulation factor
  New drug approvals in Europe [br08329.html] > European public assessment reports (EPAR) authorised medicine
  New drug approvals in Japan [br08318.html] > Drugs with new active ingredients

[Comment]
  recombinant von Willebrand factor (vWF)
  Prophylactic treatment of bleeding episodes and Von Willebrand disease
  Therapeutic category: 6349
  ATC code: B02BD10
  Product: D08681<JP>

[Cross-references]
  CAS: 109319-16-6
  PubChem: 96025364
  » Japanese version   » Back
